A compound

## Properties
Formula: C6H12N2O2
Exact mass: 144.0899
Mol weight: 144.17

## Reactions
NPC + H2O <=> SN-38 + this compound (R08258, EC 3.1.1.1)

This compound is 4-Amino-1-piperidinecarboxylic acid.
KEGG compound C16837

## Cross-references
CAS: 959317-82-9
PubChem: 96023361
ChEBI: 231990 44262
PDB-CCD: MRM[PDBj]
NIKKAJI: J2.805.599D
